A KEGG ortholog group

Diseases:
- Deafness, autosomal recessive (H00605)

Functional classification:
- KEGG Orthology (KO) > Brite Hierarchies > Protein families: signaling and cellular processes > Cilium and associated proteins
- KEGG Orthology (KO) > Brite Hierarchies > Protein families: signaling and cellular processes > Domain-containing proteins not elsewhere classified
- Cilium and associated proteins > Other cilia and associated proteins > Stereociliary proteins
- Domain-containing proteins not elsewhere classified > Other domain-containing proteins > Others

The ortholog described above: lipoxygenase homology domain-containing protein 1
KEGG ortholog K24822
Symbol: LOXHD1

Genes in model organisms:
- Homo sapiens (human): LOXHD1
- Mus musculus (house mouse): Loxhd1
- Rattus norvegicus (rat): Loxhd1
- Danio rerio (zebrafish): loxhd1b, loxhd1a

References:
- Grillet N et al. Mutations in LOXHD1, an evolutionarily conserved stereociliary protein, disrupt hair cell function in mice and cause progressive hearing loss in humans. Am J Hum Genet 85:328-37 (2009) doi:10.1016/j.ajhg.2009.07.017
